SynGO synapse annotation of Park7
GO-CAM causal activity model. Organism: Mus musculus.
Rationale: Figure 2: Ultrastructures of synapses imaged using EM are not altered between wildtype and DJ-1 (PARK7) knockout neurons. Figure 3: Primary cultured cortical neurons from wildtype and DJ-1 knockout mice were transfected with vGlut1-pHluorin (its fluorescence can be used to monitor endocytosed vesicles). DJ-1 knockout resulted in significant defects of SV endocytosis, which was completely rescued upon reexpression of wildtype DJ-1. Authors summarised these results as; "Based on these findings, we concluded that DJ-1 plays an important role in SV endocytosis during and after neural activity.". Experimental description: M&M: "DJ-1 KO mice were kindly provided by U. J. Kang at the Department of Neurology, University of Chicago, Chicago, IL" PMID:15799973

Annotated activities:
1. activity of Park7 [cell-based assay, confocal microscopy, electron microscopy, knockout, over expression analysis: PMID 29386384]
   part of: regulation of synaptic vesicle endocytosis (occurs in cerebral cortex) [PMID 29386384]

Gene products: Park7